LINC01151 (Homo sapiens): relations recorded in Comparative Toxicogenomics Database

LINC01151 is affected by sodium arsenite [PMID 29301061].